Equation: phycourobilin-L-cysteinyl(84)-[R-phycocyanin alpha-subunit] = apo-L-cysteinyl(84)-[R-phycocyanin alpha-subunit] + (2R,3E)-phycoerythrobilin
Left side:
- phycourobilin-L-cysteinyl(84)-[R-phycocyanin alpha-subunit]: GENERIC:11257; reactive part S-3-[(2R)-phycourobilin]-L-cysteine residue (CHEBI:85305, position 84)
Right side:
- apo-L-cysteinyl(84)-[R-phycocyanin alpha-subunit]: GENERIC:11235; reactive part L-cysteine residue (CHEBI:29950, position 84)
- (2R,3E)-phycoerythrobilin [(3E)-phycoerythrobilin(2−)]: CHEBI:85276; formula C33H36N4O6, charge -2; SMILES C=CC1=C(C)[C@@H](Cc2[nH]c(/C=C3\N=C(/C=C4\NC(=O)[C@H](C)\C4=C/C)C(C)=C3CCC(=O)[O-])c(CCC(=O)[O-])c2C)NC1=O
Reaction SMILES (left to right): *N[C@@H](CS[C@H](C)C1=C(C)C(=O)N[C@@]1([H])CC1=N/C(=C\C2=C(CCC(=O)[O-])C(C)=C(CC3NC(=O)C(C=C)=C3C)N2)C(CCC(=O)[O-])=C1C)C(*)=O>>*N[C@@H](CS)C(*)=O.[H][C@]1(CC2=C(C)C(CCC(=O)[O-])=C(/C=C3\N=C(/C=C4\NC(=O)[C@H](C)\C4=C/C)C(C)=C3CCC(=O)[O-])N2)NC(=O)C(C=C)=C1C
Status: approved, chemically balanced.

Literature: PMID:19182270

Enzyme classification: EC 4.4.1.33, R-phycocyanin alpha-cysteine-84 phycourobilin lyase/isomerase
Cross-references: MetaCyc RXN-15990
Comment: The position Cys84 refers to the Synechococcus sp. protein. In other organisms the number can vary slightly.
Rhea entry RHEA:45548.
